A biochemical reaction

Equation
(S)-2-Acetolactate + Thiamin diphosphate <=> 2-(alpha-Hydroxyethyl)thiamine diphosphate + Pyruvate

Compounds
* Pyruvate (C00022, C3H4O3)
* Thiamin diphosphate (C00068, C12H19N4O7P2S)
* 2-(alpha-Hydroxyethyl)thiamine diphosphate (C05125, C14H23N4O8P2S)
* (S)-2-Acetolactate (C06010, C5H8O4)

Substrate-product pairs
* Thiamin diphosphate / 2-(alpha-Hydroxyethyl)thiamine diphosphate (RC00027)
* Pyruvate / (S)-2-Acetolactate (RC00106)
* 2-(alpha-Hydroxyethyl)thiamine diphosphate / (S)-2-Acetolactate (RC02893)

The reaction described above: (S)-2-acetolactate pyruvate-lyase (carboxylating)
KEGG reaction R04672

Enzymes
* 4.1.3.19 Transferred to (EC 2.2.1.6)

Orthologs
* acetolactate synthase I/II/III large subunit (ilvB, ilvG, K01652): budding yeast ILV2; Arabidopsis CSR1; E. coli ilvI, ilvB
* acetolactate synthase I/III small subunit (ilvH, ilvN, K01653): budding yeast ILV6; Arabidopsis AT2G31810, VAT1; E. coli ilvH, ilvN
* acetolactate synthase II small subunit (ilvM, K11258): E. coli ilvM

Comment
* TPP-dependent enzymatic reaction (see R00226), following after R00014

Cross-references
* RHEA: 24808
